EC 1.10.3.2: laccase (BRENDA) (part 17 of 24)
Reaction: 4 benzenediol +

Protein in Arthrospira platensis: studied in [Afreen 2017]
Substrates and products in Arthrospira platensis: 2,2'-azino-bis-(3-ethylbenzthiazoline-6-sulfonic acid) + O2 -> ? [Afreen 2017]
Metals and ions in Arthrospira platensis: Cu2+ (1 mM, enhances activity to 137% of control) [Afreen 2017]; Mn2+ (1 mM, enhances activity to 103% of control) [Afreen 2017]; Zn2+ (1 mM, enhances activity to 120% of control) [Afreen 2017]
Inhibitors (-) in Arthrospira platensis: Co2+ (1 mM, 79%% inhibition) [Afreen 2017]; EDTA (1 mM, 31% inhibition) [Afreen 2017]; Hg2+ (1 mM, 4% inhibition) [Afreen 2017]; L-cysteine (1 mM, 95% inhibition) [Afreen 2017]; Mg2+ (1 mM, 88% inhibition) [Afreen 2017]; Sodium azide (1 mM, 98% inhibition) [Afreen 2017]; thioglycolic acid (1 mM, 82% inhibition) [Afreen 2017]; Thiourea (1 mM, 60% inhibition) [Afreen 2017]
Localisation in Arthrospira platensis: extracellular [Afreen 2017]
Subunits in Arthrospira platensis: monomer (1 * 66000, SDS-PAGE) [Afreen 2017]
Molecular weight in Arthrospira platensis: 66000 Da (non-denaturing PAGE) [Afreen 2017]
pH optimum in Arthrospira platensis: 3 (substrate: 2,2'-azino-bis-(3-ethylbenzthiazoline-6-sulfonic acid)) [Afreen 2017]
pH range in Arthrospira platensis: 2-5 (pH 2.0: about 75% of maximal activity, pH 5.0: about 60% of maximal activity, substrate: 2,2'-azino-bis-(3-ethylbenzthiazoline-6-sulfonic acid)) [Afreen 2017]
Temperature optimum in Arthrospira platensis: 30 °C (substrate: 2,2'-azino-bis-(3-ethylbenzthiazoline-6-sulfonic acid)) [Afreen 2017]
Temperature range in Arthrospira platensis: 20-60 °C (20°C: about 50% of maximal activity, 60°C: about 55% of maximal activioty, substrate: 2,2'-azino-bis-(3-ethylbenzthiazoline-6-sulfonic acid)) [Afreen 2017]
pH stability in Arthrospira platensis: 8 (1 h, enzyme retains 100% of its activity) [Afreen 2017]
Thermal stability in Arthrospira platensis: 30 °C (60 min, enzyme retains 100% of its activity) [Afreen 2017]; 40 °C (60 min, enzyme retains 97% of its activity) [Afreen 2017]; 50 °C (30 min, enzyme retains 85.4% of its activity. 90 min, enzyme retains 80% of its activity) [Afreen 2017]; 60 °C (30 min, enzyme retains 54.0% of its activity. 90 min, enzyme retains 48% of its activity) [Afreen 2017]; 70 °C (30 min, enzyme retains 15.0% of its activity. 90 min, enzyme retains 10% of its activity. 180 min, complete inactivation) [Afreen 2017]; 80 °C (90 min, complete inactivation) [Afreen 2017]
Organic solvents in Arthrospira platensis: acetonitrile (10% (v/v), 15 min, 91.8% activity compared to control) [Afreen 2017]; dimethylformamide (10% (v/v), 15 min, 58.8% activity compared to control) [Afreen 2017]; DMSO (10% (v/v), 15 min, 42.3% activity compared to control) [Afreen 2017]; Ethanol (10% (v/v), 15 min, 96.36% activity compared to control) [Afreen 2017]; Methanol (10% (v/v), 15 min, 82.5% activity compared to control) [Afreen 2017]
Application in Arthrospira platensis: degradation (cyanobacterial laccase can be efficiently used to decolorize synthetic dye and help in waste water treatment. Due to phototrophic mode of nutrition, short generation time and easy mass cultivation, Spirulina platensis laccase appears as good candidate for laccase production. The high yield of laccase in short production period are profitable for its industrial application. Pure Spirulina platensis laccase alone can efficiently decolorized anthraquinonic dye Reactive Blue 4 without any mediators which makes it cost effective and suitable candidate for decolorization of synthetic dyes and help in waste water treatment) [Afreen 2017]; environmental protection (cyanobacterial laccase can be efficiently used to decolorize synthetic dye and help in waste water treatment. Due to phototrophic mode of nutrition, short generation time and easy mass cultivation, Spirulina platensis laccase appears as good candidate for laccase production. The high yield of laccase in short production period are profitable for its industrial application. Pure Spirulina platensis laccase alone can efficiently decolorized anthraquinonic dye Reactive Blue 4 without any mediators which makes it cost effective and suitable candidate for decolorization of synthetic dyes and help in waste water treatment) [Afreen 2017]

Protein in Thielavia sp.: studied in [Mtibaa 2018]
Substrates and products in Thielavia sp.: 2,2'-azino-bis(3-ethylbenzothiazoline-6-sulfonic acid) + O2 -> ? [Mtibaa 2018]; 2,6-dimethoxyphenol + O2 -> ? [Mtibaa 2018]; Remazol Brilliant Blue + O2 -> ? (greater efficiency in Remazol Brilliant Blue decolourization (90%) in absence of redox mediator) [Mtibaa 2018]
Metals and ions in Thielavia sp.: Mn2+ (activates) [Mtibaa 2018]
Activators (+) in Thielavia sp.: Mg2+ (5 mM, 1.05fold activation) [Mtibaa 2018]; Mn2+ (5 mM, 1.27fold activation) [Mtibaa 2018]
Inhibitors (-) in Thielavia sp.: Ca2+ (200 mM, 66.72% residual activity) [Mtibaa 2018]; Cu2+ (200 mM, 65.15% residual activity) [Mtibaa 2018]; EDTA (10 mM, 35% inhibition) [Mtibaa 2018]; Fe2+ (200 mM, no residual activity) [Mtibaa 2018]; Hg2+ (200 mM, no residual activity) [Mtibaa 2018]; L-cysteine (0.5 mM, 25% inhibition) [Mtibaa 2018]; Mg2+ (200 mM, 81.32% residual activity) [Mtibaa 2018]; NaN3 (0.5 mM, 85% inhibition) [Mtibaa 2018]; SDS (10 mM, 15% inhibition) [Mtibaa 2018]; Zn2+ (200 mM, 85.8% residual activity) [Mtibaa 2018]
KM in Thielavia sp.: 0.0237 mM for 2,2'-azino-bis(3-ethylbenzothiazoline-6-sulfonic acid) (22°C, pH 5.0) [Mtibaa 2018]; 0.0243 mM for 2,6-dimethoxyphenol (22°C, pH 5.0) [Mtibaa 2018]
kcat in Thielavia sp.: 3.46 s-1 for 2,6-dimethoxyphenol (22°C, pH 5.0) [Mtibaa 2018]; 4.14 s-1 for 2,2'-azino-bis(3-ethylbenzothiazoline-6-sulfonic acid) (22°C, pH 5.0) [Mtibaa 2018]
Localisation in Thielavia sp.: extracellular [Mtibaa 2018]
Subunits in Thielavia sp.: x * 70000, SDS-PAGE [Mtibaa 2018]
Molecular weight in Thielavia sp.: 70000 Da (SDS-PAGE) [Mtibaa 2018]
pH optimum in Thielavia sp.: 5 (substrate: 2,2'-azino-bis(3-ethylbenzothiazoline-6-sulfonic acid)) [Mtibaa 2018]; 6 (substrate: 2,6-dimethoxyphenol) [Mtibaa 2018]
Temperature optimum in Thielavia sp.: 60 °C (substrate: 2,2'-azino-bis(3-ethylbenzothiazoline-6-sulfonic acid)) [Mtibaa 2018]; 70 °C (substrate: 2,6-dimethoxyphenol) [Mtibaa 2018]
Thermal stability in Thielavia sp.: 30 °C (the enzyme shows 1.3fold thermal activation within 360 min of incubation) [Mtibaa 2018]; 40 °C (the enzyme shows 1.3fold thermal activation within 90 min of incubation) [Mtibaa 2018]; 60 °C (6 h, the enzyme retains 50% of its initial activity) [Mtibaa 2018]
Purification in Thielavia sp.: 90.57fold purification with a yield of 11.95% [Mtibaa 2018]
Application in Thielavia sp.: biotechnology (the purified enzyme displays greater efficiency in Remazol Brilliant Blue R decolourization (90%) in absence of redox mediator, an important property for biotechnological applications) [Mtibaa 2018]
Names used in Thielavia sp.: TaLac1 [Mtibaa 2018]

Protein in Ceriporiopsis rivulosa: studied in [Hilden 2007]
Substrates and products in Ceriporiopsis rivulosa: 2,2'-azino-bis(3-ethylbenzathiazoline-6-sulfonate) + O2 -> ? [Hilden 2007]; 2,6-dimethoxyphenol + O2 -> ? [Hilden 2007]; guaiacol + O2 -> ? [Hilden 2007]; syringaldazine + O2 -> ? (i.e. 4-hydroxy-3,5-dimethoxybenzaldehyde azine) [Hilden 2007]
KM in Ceriporiopsis rivulosa: 0.0028 mM for syringaldazine (pH 3.0, 25°C, laccase Lac-4.8) [Hilden 2007]; 0.0107 mM for 2,2'-azino-bis(3-ethylbenzathiazoline-6-sulfonate) (pH 3.0, 25°C, laccase Lac-3.5) [Hilden 2007]; 0.017 mM for 2,2'-azino-bis(3-ethylbenzathiazoline-6-sulfonate) (pH 3.0, 25°C,laccase Lac-4.8) [Hilden 2007]; 0.027 mM for syringaldazine (pH 3.0, 25°C, laccase Lac-3.5) [Hilden 2007]; 0.084 mM for 2,6-dimethoxyphenol (pH 3.0, 25°C, laccase Lac-4.8) [Hilden 2007]; 0.088 mM for 2,6-dimethoxyphenol (pH 3.0, 25°C, laccase Lac-3.5) [Hilden 2007]; 1.095 mM for guaiacol (pH 3.0, 25°C, laccase Lac-3.5) [Hilden 2007]; 1.406 mM for guaiacol (pH 3.0, 25°C, laccase Lac-4.8) [Hilden 2007]
kcat in Ceriporiopsis rivulosa: 71 s-1 for guaiacol (pH 3.0, 25°C, laccase Lac-3.5) [Hilden 2007]; 82 s-1 for guaiacol (pH 3.0, 25°C, laccase Lac-4.8) [Hilden 2007]; 124 s-1 for syringaldazine (pH 3.0, 25°C, laccase Lac-4.8) [Hilden 2007]; 282 s-1 for syringaldazine (pH 3.0, 25°C, laccase Lac-3.5) [Hilden 2007]; 286 s-1 for 2,2'-azino-bis(3-ethylbenzathiazoline-6-sulfonate) (pH 3.0, 25°C, laccase Lac-3.5) [Hilden 2007]; 347 s-1 for 2,6-dimethoxyphenol (pH 3.0, 25°C, laccase Lac-3.5) [Hilden 2007]; 409 s-1 for 2,2'-azino-bis(3-ethylbenzathiazoline-6-sulfonate) (pH 3.0, 25°C, laccase Lac-4.8) [Hilden 2007]; 481 s-1 for 2,6-dimethoxyphenol (pH 3.0, 25°C, laccase Lac-4.8) [Hilden 2007]
pH optimum in Ceriporiopsis rivulosa: 3-3.5 (laccase Lac-3.5) [Hilden 2007]; 3-3.5 (laccase Lac-4.8) [Hilden 2007]
pI in Ceriporiopsis rivulosa: 3.5 (isoelectric focusing, laccase Lac-3.5) [Hilden 2007]; 4.8 (isoelectric focusing, laccase Lac-4.8) [Hilden 2007]
Thermal stability in Ceriporiopsis rivulosa: 50 °C (laccase Lac-4.8 shows thermal activation at 50°C and the enzyme activity after incubation is up to 120% of the original activity measured at 25°C) [Hilden 2007]; 60 °C (Lac-3.5 and Lac-4.8 show thermal stability at up to 60°C) [Hilden 2007]; 70 °C (half-life: 30 min, laccase Lac-4.8) [Hilden 2007]; 70 °C (half-life: 60 min, laccase Lac-3.5) [Hilden 2007]; 80 °C (20 min, 80% loss of activity) [Hilden 2007]
Purification in Ceriporiopsis rivulosa: two laccases with distinct pI values, Lac-3.5 and Lac-4.8, are purified from peptone-spruce sawdust-charcoal cultures [Hilden 2007]
Names used in Ceriporiopsis rivulosa: Lac-3.5 [Hilden 2007]; Lac-4.8 [Hilden 2007]

Protein in Aureobasidium pullulans: studied in [Ademakinwa 2016]
Substrates and products in Aureobasidium pullulans: caffeic acid + O2 -> ? (24.3% of the activity with guaiacol) [Ademakinwa 2016]; catechol + O2 -> ? (85.4% of the activity with guaiacol) [Ademakinwa 2016]; gallic acid + O2 -> ? (13.7% of the activity with guaiacol) [Ademakinwa 2016]; guaiacol + O2 -> ? [Ademakinwa 2016]; tannic acid + O2 -> ? (63.1 % of the activity with guaiacol) [Ademakinwa 2016]
Metals and ions in Aureobasidium pullulans: Ca2+ (25 mM, 70% inhibition) [Ademakinwa 2016]; Co2+ (25 mM, 61% inhibition) [Ademakinwa 2016]; Mg2+ (25 mM, 35% inhibition) [Ademakinwa 2016]; Mn2+ (25 mM, 55% inhibition) [Ademakinwa 2016]; Ni2+ (25 mM, 75% inhibition) [Ademakinwa 2016]
Inhibitors (-) in Aureobasidium pullulans: 2-mercaptoethanol (0.05 mM, 29% loss of activity) [Ademakinwa 2016]; acetone (50% (v/v), 90% inhibition) [Ademakinwa 2016]; Dichloromethane (50% (v/v), 80% inhibition) [Ademakinwa 2016]; dimethyl sulfoxide (50% (v/v), 85% inhibition) [Ademakinwa 2016]; EDTA (0.5 mM, 29% loss of activity) [Ademakinwa 2016]; ethanol (50% (v/v), 80% inhibition) [Ademakinwa 2016]; L-cysteine (0.05 mM, 44% loss of activity) [Ademakinwa 2016]; methanol (50% (v/v), 70% inhibition) [Ademakinwa 2016]; SDS (0.05 mM, 41% loss of activity) [Ademakinwa 2016]; Sodium azide (0.05 mM, 50% loss of activity) [Ademakinwa 2016]; thioglycolic acid (2.5 mM, 50% loss of activity) [Ademakinwa 2016]
KM in Aureobasidium pullulans: 1.05 mM for guaiacol (pH 5.0, 25°C) [Ademakinwa 2016]
kcat in Aureobasidium pullulans: 2.53 s-1 for guaiacol (pH 5.0, 25°C) [Ademakinwa 2016]
kcat/KM in Aureobasidium pullulans: 2.4 mM-1 s-1 for guaiacol (pH 5.0, 25°C) [Ademakinwa 2016]
Subunits in Aureobasidium pullulans: x * 68400, SDS-PAGE [Ademakinwa 2016]
pH optimum in Aureobasidium pullulans: 5 (substrate: guaiacol) [Ademakinwa 2016]; 6 (substrate: catechol) [Ademakinwa 2016]
Temperature optimum in Aureobasidium pullulans: 45 °C [Ademakinwa 2016]
pH stability in Aureobasidium pullulans: 3-6 (1 h, stable) [Ademakinwa 2016]
Thermal stability in Aureobasidium pullulans: 45-55 °C (2 h, the enzyme retains more than 60% of its activity) [Ademakinwa 2016]; 65-75 °C (2 h, the enzyme loses nearly 80% of its activity) [Ademakinwa 2016]
Application in Aureobasidium pullulans: environmental protection (laccase can be efficiently used to decolorize synthetic dye and help in waste water treatment) [Ademakinwa 2016]

Protein in Daedalea quercina: studied in [Baldrian 2004]
Substrates and products in Daedalea quercina: 2,2'-azinobis(3-ethylbenzothiazoline-6-sulfonic acid) + O2 -> ? + H2O [Baldrian 2004]; 2,6-dimethoxyphenol + O2 -> ? + H2O [Baldrian 2004]; guaiacol + O2 -> ? + H2O [Baldrian 2004]; syringaldehyde + O2 -> ? + H2O [Baldrian 2004]
Metals and ions in Daedalea quercina: copper (10 mM increase activity by 17%, 0.1 mM increase activity by 100%) [Baldrian 2004]
Inhibitors (-) in Daedalea quercina: Cd2+ (1 mM, 28% of inhibition) [Baldrian 2004]; Co2+ (1 mM, 51% of inhibition) [Baldrian 2004]; dithiothreitol (0.1 mM, complete inhibition) [Baldrian 2004]; EDTA (1 mM, 90% residual activity) [Baldrian 2004]; glutathione (1 mM, complete inhibition) [Baldrian 2004]; Hg2+ (1 mM, 93% of inhibition) [Baldrian 2004]; kojic acid (1 mM, 57% residual activity) [Baldrian 2004]; L-cysteine (0.1 mM, complete inhibition) [Baldrian 2004]; Mn2+ (1 mM, 91% of inhibition) [Baldrian 2004]; Sodium azide (0.1 mM, complete inhibition) [Baldrian 2004]; Thiourea (1 mM, complete inhibition) [Baldrian 2004]
KM in Daedalea quercina: 0.038 mM for 2,2'-azinobis(3-ethylbenzothiazoline-6-sulfonic acid) (pH 5.0, 22°C) [Baldrian 2004]; 0.048 mM for 2,6-dimethoxyphenol (pH 5.0, 22°C) [Baldrian 2004]; 0.093 mM for guaiacol (pH 5.0, 22°C) [Baldrian 2004]; 0.131 mM for syringaldehyde (pH 5.0, 22°C) [Baldrian 2004]
Subunits in Daedalea quercina: monomer (1 * 69000, SDS-PAGE) [Baldrian 2004]
Molecular weight in Daedalea quercina: 69000 Da (1 * 69000, SDS-PAGE) [Baldrian 2004]; 71000 Da (gel filtration) [Baldrian 2004]
pH optimum in Daedalea quercina: 2 (or below, substrate 2,2-azinobis(3-ethylbenzothiazoline-6-sulfonic acid)) [Baldrian 2004]
Temperature optimum in Daedalea quercina: 60 °C (at pH 3.0) [Baldrian 2004]; 70 °C (at pH 5.0) [Baldrian 2004]
pI in Daedalea quercina: 3 (isoelectric focusing) [Baldrian 2004]
pH stability in Daedalea quercina: 2.5 (33% loss of activity after 24h) [Baldrian 2004]; 4 (15% loss of activity after 24h) [Baldrian 2004]; 6 (less than 3% loss of activity after 24h) [Baldrian 2004]
Thermal stability in Daedalea quercina: 45 °C (stable up to) [Baldrian 2004]

Protein in Daucus carota: A0A0U2LZJ6, A0A0U2US60 (A0A0U2LZJ6: DcLac2; var. Kuroda; A0A0U2US60: DcLac1; var. Kuroda) [Ma 2015]
Substrates and products in Daucus carota: 2,2'-azino-bis-(3-ethylbenzthiazoline-6-sulfonic acid) + O2 -> ? [Ma 2015]
Metals and ions in Daucus carota: Ca2+ (promotes activity) [Ma 2015]; Cu2+ (promotes activity) [Ma 2015]; Mg2+ (promotes activity) [Ma 2015]; Na+ (promotes activity) [Ma 2015]
Inhibitors (-) in Daucus carota: EDTA [Ma 2015]; Fe2+ [Ma 2015]; K+ [Ma 2015]; Mn2+ [Ma 2015]; SDS [Ma 2015]; Zn2+ [Ma 2015]
KM in Daucus carota: 1.26 mM for 2,2'-azino-bis-(3-ethylbenzthiazoline-6-sulfonic acid) (laccase DcLac2, pH 2.8, temperature not specified in the publication) [Ma 2015]; 3.9 mM for 2,2'-azino-bis-(3-ethylbenzthiazoline-6-sulfonic acid) (laccase DcLac1, pH 2.8, temperature not specified in the publication) [Ma 2015]
kcat in Daucus carota: 0.012988 s-1 for 2,2'-azino-bis-(3-ethylbenzthiazoline-6-sulfonic acid) (laccase DcLac1, pH 2.8, temperature not specified in the publication) [Ma 2015]; 0.018534 s-1 for 2,2'-azino-bis-(3-ethylbenzthiazoline-6-sulfonic acid) (laccase DcLac2, pH 2.8, temperature not specified in the publication) [Ma 2015]
kcat/KM in Daucus carota: 0.00333 mM-1 s-1 for 2,2'-azino-bis-(3-ethylbenzthiazoline-6-sulfonic acid) (laccase DcLac1, pH 2.8, temperature not specified in the publication) [Ma 2015]; 0.01477 mM-1 s-1 for 2,2'-azino-bis-(3-ethylbenzthiazoline-6-sulfonic acid) (laccase DcLac2, pH 2.8, temperature not specified in the publication) [Ma 2015]
Expression in Daucus carota: down-regulated (expression is down-regulated under Mn2+ (0.01 mM), Mg2+ (0.01 mM), Cu2+ (0.01 mM), and K+ (0.01 mM)treatments, besides Cu2+ (0.94-fold), the other three show intensely down-regulated expression) [Ma 2015]; up-regulated (DcLac1 is upregulated under salt and drought treatments. DcLac1 is strongly upregulated at high and low temperature at early period. The DcLac1 gene is upregulated under Fe2+ (0.01 mM), Zn2+ (0.01 mM) and Ca2+ (0.01 mM) treatments. Zn2+ (0.01 mM) causes 10fold expression of this gene) [Ma 2015]; up-regulated (DcLac2 is strongly upregulated at high and low temperature at early period. DcLac2 almost shows no extraordinary change under salt and drought treatments. Fe2+ (0.01 mM) causes 4.5-fold upregulation, Cu2+ (0.01 mM) causes 4.8fold upregulation, and K+ (0.01 mM) causes 44.2fold upregulation) [Ma 2015]
Source tissue in Daucus carota: leaf [Ma 2015]; root [Ma 2015]
Subunits in Daucus carota: x * 61893, calculated from sequence, DcLac2 [Ma 2015]; x * 63991, calculated from sequence, DcLac1 [Ma 2015]
pH optimum in Daucus carota: 2.6 (laccase DcLac2) [Ma 2015]; 2.8 (laccase DcLac1) [Ma 2015]
Temperature optimum in Daucus carota: 40 °C (laccase DcLac2) [Ma 2015]; 45 °C (laccase DcLac1) [Ma 2015]
Cloning in Daucus carota: Escherichia coli expression system BL21(DE3) [Ma 2015]
Names used in Daucus carota: DcLac1 [Ma 2015]; DcLac2 [Ma 2015]

Protein in Streptomyces griseus: expression in Escherichia coli, C-terminal His-tag [Endo 2003]; studied in [Forootanfar 2016, Guan 2018]
Substrates and products in Streptomyces griseus: 4-aminoantipyrine + O2 -> ? + H2O (19% of the activity with N,N-dimethyl-p-phenylenediamine sulfate) [Endo 2003]; chlorogenic acid + O2 -> ? + H2O (26.5% of the activity with N,N-dimethyl-p-phenylenediamine sulfate) [Endo 2003]; dihydroxyphenylalanine + O2 -> ? + H2O (23.6% of the activity with N,N-dimethyl-p-phenylenediamine sulfate) [Endo 2003]; m-methoxyphenol + O2 -> ? + H2O (15% of the activity with N,N-dimethyl-p-phenylenediamine sulfate) [Endo 2003]; N,N-dimethyl-p-phenylenediamine sulfate + O2 -> ? + H2O [Endo 2003]; p-phenylenediamine + O2 -> ? + H2O (33% of the activity with N,N-dimethyl-p-phenylenediamine sulfate) [Endo 2003]; pyrogallol + O2 -> ? + H2O (22% of the activity with N,N-dimethyl-p-phenylenediamine sulfate) [Endo 2003]
Metals and ions in Streptomyces griseus: copper (four ions per subunit) [Endo 2003]; copper (multicopper enzyme) [Guan 2018]
Inhibitors (-) in Streptomyces griseus: 2,2-bipyridyl (1 mM, 61% residual activity) [Endo 2003]; 2,4-dithio-6-pyrimidine (1 mM, 31% residual activity) [Endo 2003]; bathocuproinedisulfonic acid (1 mM, 39% residual activity) [Endo 2003]; dimethyldithiocarbamate trihydrate (1 mM, 13% residual activity) [Endo 2003]; EDTA (1 mM, 67% residual activity) [Endo 2003]; hydroxylamine (1 mM, 62% residual activity) [Endo 2003]; Sodium azide (1 mM, 68% residual activity) [Endo 2003]; Sodium cyanide (1 mM, 0% residual activity) [Endo 2003]
KM in Streptomyces griseus: 0.42 mM for N,N-dimethyl-p-phenylenediamine sulfate (pH 6.5, 40°C) [Endo 2003]
Function in Streptomyces griseus: physiological function (the enzyme is involved in pigmentation) [Forootanfar 2016]
Subunits in Streptomyces griseus: trimer (3 * 38000, SDS-PAGE after boiling for 20 min, 114000, stable migration in regular SDS-PAGE) [Endo 2003]
Molecular weight in Streptomyces griseus: 38000 Da (3 * 38000, SDS-PAGE after boiling for 20 min, 114000, stable migration in regular SDS-PAGE) [Endo 2003]; 114000 Da [Forootanfar 2016]
pH optimum in Streptomyces griseus: 6.5 [Endo 2003]
Temperature optimum in Streptomyces griseus: 40 °C [Endo 2003]
pI in Streptomyces griseus: 4.9 (three isomers) [Endo 2003]; 5.6 [Forootanfar 2016]
Thermal stability in Streptomyces griseus: 70 °C (60 min, 40% residual activity) [Endo 2003]
Names used in Streptomyces griseus: EpoA [Endo 2003]; Benzenediol:oxygen oxidoreductase [Guan 2018]

Protein in Trichophyton rubrum: growth on glucose-peptone medium [Jung 2002]
Substrates and products in Trichophyton rubrum: 2,2'-azinobis(3-ethylbenzothiazoline-6-sulfonic acid) + O2 -> ? + H2O [Jung 2002]; 2,6-dimethoxyphenol + O2 -> ? + H2O (36% of activity with 2,2-azinobis(3-ethylbenzothiazoline-6-sulfonic acid)) [Jung 2002]; 4-methylcatechol + O2 -> ? + H2O (18% of activity with 2,2-azinobis(3-ethylbenzothiazoline-6-sulfonic acid)) [Jung 2002]; catechol + O2 -> ? + H2O (6.2% of activity with 2,2-azinobis(3-ethylbenzothiazoline-6-sulfonic acid)) [Jung 2002]; ferulic acid + O2 -> ? + H2O (9.4% of activity with 2,2-azinobis(3-ethylbenzothiazoline-6-sulfonic acid)) [Jung 2002]; guaiacol + O2 -> ? + H2O (33% of activity with 2,2-azinobis(3-ethylbenzothiazoline-6-sulfonic acid)) [Jung 2002]; hydroquinone + O2 -> ? + H2O (60% of activity with 2,2-azinobis(3-ethylbenzothiazoline-6-sulfonic acid)) [Jung 2002]; methyl syringate + O2 -> ? + H2O [Jung 2002]; N-hydroxyacetanilide + O2 -> ? + H2O [Jung 2002]; pyrogallol + O2 -> ? + H2O (2% of activity with 2,2-azinobis(3-ethylbenzothiazoline-6-sulfonic acid)) [Jung 2002]; violuric acid + O2 -> ? + H2O [Jung 2002]
KM in Trichophyton rubrum: 0.038 mM for methyl syringate (pH 5.5, 20°C) [Jung 2002]; 0.045 mM for 2,2'-azinobis(3-ethylbenzothiazoline-6-sulfonic acid) (pH 5.5, 20°C) [Jung 2002]; 2.3 mM for N-hydroxyacetanilide (pH 5.5, 20°C) [Jung 2002]; 58 mM for violuric acid (pH 5.5, 20°C) [Jung 2002]
kcat in Trichophyton rubrum: 5.5 s-1 for methyl syringate (pH 5.5, 20°C) [Jung 2002]; 10 s-1 for violuric acid (pH 5.5, 20°C) [Jung 2002]; 10.3 s-1 for 2,2'-azinobis(3-ethylbenzothiazoline-6-sulfonic acid) (pH 5.5, 20°C) [Jung 2002]; 18.3 s-1 for N-hydroxyacetanilide (pH 5.5, 20°C) [Jung 2002]
Specific activity in Trichophyton rubrum: 300 µmol/min/mg (pH 5.5, 20°C) [Jung 2002]
Source tissue in Trichophyton rubrum: culture supernatant [Jung 2002]
Subunits in Trichophyton rubrum: x * 65000, SDS-PAGE [Jung 2002]; N-terminal amino acid sequence [Jung 2002]
Molecular weight in Trichophyton rubrum: 65000 Da (x * 65000, SDS-PAGE) [Jung 2002]
pH optimum in Trichophyton rubrum: 3 (substrate 2,2-azinobis(3-ethylbenzothiazoline-6-sulfonic acid)) [Jung 2002]; 3.5 (substrate guaiacol) [Jung 2002]
pH range in Trichophyton rubrum: 3-4 [Jung 2002]
pI in Trichophyton rubrum: 4 (isoelectric focusing) [Jung 2002]
Purification in Trichophyton rubrum: purified enzyme has a distinct blue color [Jung 2002]

Protein in Hericium coralloides: studied in [Zou 2012]
Natural substrates and products in Hericium coralloides: 4 catechol + O2 -> 4 1,2-benzoquinone + 2 H2O [Zou 2012]
Substrates and products in Hericium coralloides: 4 2,2'-azino-bis(3-ethylbenzthiazoline-6-sulfonic acid) + O2 -> ? (best substrate) [Zou 2012]; 4 2-methoxyphenol + O2 -> ? [Zou 2012]; 4 N,N-dimethyl-1,4-phenylenediamine + O2 -> ? [Zou 2012]; 4 pyrogallol + O2 -> ? [Zou 2012]
Metals and ions in Hericium coralloides: Al3+ (activates) [Zou 2012]; Ca2+ (inhibits the enzyme activity at 100 mM but increases it at 12.5-50 mM) [Zou 2012]; Cd2+ (inhibits the enzyme activity at 100 mM but increases it at 12.5-50 mM) [Zou 2012]; Co2+ (inhibits the enzyme activity at 100 mM but increases it at 12.5-50 mM) [Zou 2012]; K+ (inhibits the enzyme activity at 100 mM but increases it at 12.5-50 mM) [Zou 2012]; Mg2+ (activates) [Zou 2012]; Mn2+ (inhibits the enzyme activity at 100 mM but increases it at 12.5-50 mM) [Zou 2012]
Inhibitors (-) in Hericium coralloides: Ca2+ (inhibits the enzyme activity at 100 mM but increases it at 12.5-50 mM) [Zou 2012]; Cd2+ (inhibits the enzyme activity at 100 mM but increases it at 12.5-50 mM) [Zou 2012]; Co2+ (inhibits the enzyme activity at 100 mM but increases it at 12.5-50 mM) [Zou 2012]; Fe2+ [Zou 2012]; Hg2+ [Zou 2012]; K+ (inhibits the enzyme activity at 100 mM but increases it at 12.5-50 mM) [Zou 2012]; Mn2+ (inhibits the enzyme activity at 100 mM but increases it at 12.5-50 mM) [Zou 2012]; Zn2+ (22% inhibition at 100 mM) [Zou 2012]
Function in Hericium coralloides: the laccase does not exert any antiproliferative activity against Hep-G2 or MCF-7 tumor cell lines at a concentration of 0.06 mM, but shows significant activity toward human immunodeficiency virus-1 reverse transcriptase with an IC50 of 60 nM [Zou 2012]
Source tissue in Hericium coralloides: fruit body (dried) [Zou 2012]
Subunits in Hericium coralloides: monomer (x * 65000, SDS-PAGE) [Zou 2012]
Molecular weight in Hericium coralloides: 65000 Da (native enzyme, gel filtration) [Zou 2012]
pH optimum in Hericium coralloides: 2.2 [Zou 2012]
Temperature optimum in Hericium coralloides: 40 °C [Zou 2012]
Temperature range in Hericium coralloides: 20-100 °C (24% of maximal activity at 100°C, 65% at 20°C, activity profile, overview) [Zou 2012]
Thermal stability in Hericium coralloides: 100 °C (purified native enzyme, 10 min, inactivation) [Zou 2012]
Purification in Hericium coralloides: native enzyme 24.3fold by two different steps of anion exchange chromatography, and gel filtration [Zou 2012]

Protein in Thermothelomyces heterothallicus: studied in [Xu 1998, Xu 2001, Kulys 2005, Hahn 2009]
Substrates and products in Thermothelomyces heterothallicus: 2,2'-azinobis(3-ethylbenzothiazoline-6-sulfonic acid) + O2 -> ? [Xu 2001]; methyl syringate -> ? + H2O [Xu 2001]; 2,2,6,6-tetramethyl-piperidine-1-oxyl radical + O2 -> ? (i.e. TEMPO, model of synergistic TEMPO and activator PSPX oxidation) [Kulys 2005]; 2,2'-azino-bis(3-ethylbenzothiazoline-6-sulfonic) acid + O2 -> ? (spectrophotometric assay) [Hahn 2009]; 4-morpholinoaniline + 2,5-dihydroxybenzoic acid ethyl ester + O2 -> 2,5-bis-(4-morpholin-4-yl-phenylamino)-3,6-dioxocyclohexa-1,4-dienecarboxylic acid ethyl ester [Hahn 2009]; 4-morpholinoaniline + 2,5-dihydroxybenzoic acid methyl ester + O2 -> 2,5-bis-(4-morpholin-4-yl-phenylamino)-3,6-dioxocyclohexa-1,4-dienecarboxylic acid methyl ester [Hahn 2009]; enzymatic synthesis of morpholine-substituted quinones with cytotoxic, antibacterial and antifungal activities, overview [Hahn 2009]; morpholine + 1,4-dihydroxynaphthalene + O2 -> 2-morpholin-4-yl-[1,4]naphthoquinone [Hahn 2009]; morpholine + 1,4-hydroquinone + O2 -> 2,5-dimorpholin-4-yl-[1,4]benzoquinone [Hahn 2009]; morpholine + 2,3-dimethyl-1,4-hydroquinone + O2 -> 2,3-dimethyl-5-morpholin-4-yl-[1,4]benzoquinone [Hahn 2009]; morpholine + 2,5-dihydroxy-N-(2-hydroxyethyl)-benzamide + O2 -> 2-hydroxy-5-morpholin-4-yl-3,6-dioxocyclohexa-1,4-dienecarboxylic acid (2-hydroxyethyl)-amide [Hahn 2009]; morpholine + 2-methyl-1,4-hydroquinone + O2 -> 2-methyl-6-morpholin-4-yl-[1,4]benzoquinone + 2-methyl-5-morpholin-4-yl-[1,4]benzoquinone [Hahn 2009]
Metals and ions in Thermothelomyces heterothallicus: Cu2+ (copper-containing enzyme) [Kulys 2005]
Activators (+) in Thermothelomyces heterothallicus: 10-(3-propylsulfonate) phenoxazine (i.e. PSPX, activates 541times, model of synergistic substrate TEMPO and PSPX oxidation) [Kulys 2005]
KM in Thermothelomyces heterothallicus: dependency on source of enzyme, pH, inhibition by F- [Xu 2001]; 0.02-0.05 mM for O2 [Xu 2001]; MichaelisMenten kinetics, laccases copper type I redox potential [Kulys 2005]
Source tissue in Thermothelomyces heterothallicus: commercial preparation [Kulys 2005]; commercial preparation (recombinant enzyme recombinantly expressed in Aspergillus sp.) [Hahn 2009]
Variants in Thermothelomyces heterothallicus: L513F (no significant changes) [Xu 1998]; V509L/S510E/G511A (triple mutation: changes in pH optimum, redox potential, Km, kcat and fluoride inhibition) [Xu 1998]
pH optimum in Thermothelomyces heterothallicus: 5.5 (assay at) [Kulys 2005]; 7 [Hahn 2009]
pH range in Thermothelomyces heterothallicus: 4.5-7.3 [Kulys 2005]
Temperature optimum in Thermothelomyces heterothallicus: 25 °C (assay at) [Kulys 2005]; 23 °C (assay at) [Hahn 2009]
Cloning in Thermothelomyces heterothallicus: expression in Aspergillus sp. [Hahn 2009]
Purification in Thermothelomyces heterothallicus: further purification of the commercial preparation by anion exchange chromatography [Kulys 2005]

Protein in Sarcomyxa serotina: studied in [Xu 2016]
Substrates and products in Sarcomyxa serotina: 2,2'-azino-bis-(3-ethylbenzthiazoline-6-sulfonic acid) + O2 -> ? [Xu 2016]; 2-methylcatechol + O2 -> ? (17.2% of the activity compared to 2,2'-azino-bis-(3-ethylbenzthiazoline-6-sulfonic acid)) [Xu 2016]; N,N-dimethyl-1,4-phenylenediamine + O2 -> ? (42.6% of the activity compared to 2,2'-azino-bis-(3-ethylbenzthiazoline-6-sulfonic acid)) [Xu 2016]; pyrogallol + O2 -> ? (7.7% of the activity compared to 2,2'-azino-bis-(3-ethylbenzthiazoline-6-sulfonic acid)) [Xu 2016]
Metals and ions in Sarcomyxa serotina: Zn2+ (significantly enhances activity at concentrations under 50 mM) [Xu 2016]
Inhibitors (-) in Sarcomyxa serotina: 2-mercaptoethanol (12.5 mM, complete inhibition) [Xu 2016]; Al3+ (10 mM, 43% loss of activity) [Xu 2016]; Ca2+ (10 mM, 35% loss of activity) [Xu 2016]; Fe2+ (10 mM, 72.4% loss of activity) [Xu 2016]; K+ (10 mM, 7% loss of activity) [Xu 2016]; L-cysteine (50 mM, 15% inhibition) [Xu 2016]; Mg2+ (10 mM, 38% loss of activity) [Xu 2016]; Mn2+ (10 mM, 38% loss of activity) [Xu 2016]; EDTA and DMSO have almost no inhibitory effect [Xu 2016]; SDS (3 mM, 85% inhibition) [Xu 2016]
Subunits in Sarcomyxa serotina: monomer (1 * 57000, SDS-PAGE) [Xu 2016]
Molecular weight in Sarcomyxa serotina: 57000 Da (gel filtration) [Xu 2016]
pH optimum in Sarcomyxa serotina: 6.8 (substrate: 2,2'-azino-bis-(3-ethylbenzthiazoline-6-sulfonic acid)) [Xu 2016]
pH range in Sarcomyxa serotina: 4-9 (pH 4.0: about 65% of maximal activity, pH 9.0: about 70% of maximal activity, substrate: 2,2'-azino-bis-(3-ethylbenzthiazoline-6-sulfonic acid)) [Xu 2016]
Temperature optimum in Sarcomyxa serotina: 30 °C (substrate: 2,2'-azino-bis-(3-ethylbenzthiazoline-6-sulfonic acid)) [Xu 2016]
Temperature range in Sarcomyxa serotina: 20-50 °C (20°C: about 40% of maximal activity, 50°C: about 60% of maximal activity, substrate: 2,2'-azino-bis-(3-ethylbenzthiazoline-6-sulfonic acid)) [Xu 2016]
pH stability in Sarcomyxa serotina: 5.8 (2 h, 30% loss of activity) [Xu 2016]; 6.2 (2 h, 27% loss of activity) [Xu 2016]; 6.5 (2 h, 18% loss of activity) [Xu 2016]
Thermal stability in Sarcomyxa serotina: 40 °C (3 h, at temperatures below 40°C, there is almost no change in enzymatic activity) [Xu 2016]; 50 °C (3 h, at temperatures over 50°C the remaining laccase activity drops to below 70% of the initial activity) [Xu 2016]
Application in Sarcomyxa serotina: degradation (laccase can be efficiently used to decolorize synthetic dye and help in waste water treatment) [Xu 2016]; environmental protection (laccase can be efficiently used to decolorize synthetic dye and help in waste water treatment) [Xu 2016]

References:
[Xu 1998] Xu, F.; Berka, R.M.; Wahleithner, J.A.; Nelson, B.A.; Shuster, J.R.; Brown, S.H.; Palmer, A.E.; Solomon, E.I. Site-directed mutations in fungal laccase: effect on redox potential, activity and pH profile (1998), Biochem. J., 334, 63-70.
[Xu 2001] Xu, F. Dioxygen reactivity of laccase: dependence on laccase source, pH, and anion inhibition (2001), Appl. Biochem. Biotechnol., 95, 125-133.
[Baldrian 2004] Baldrian, P. Purification and characterization of laccase from the white-rot fungus Daedalea quercina and decolorization of synthetic dyes by the enzyme (2004), Appl. Microbiol. Biotechnol., 63, 560-563.
[Jung 2002] Jung, H.; Xu, F.; Li, K. Purification and characterization of laccase from wood-degrading fungus Trichophyton rubrum LKY-7 (2002), Enzyme Microb. Technol., 30, 161-168.
[Endo 2003] Endo, K.; Hayashi, Y.; Hibi, T.; Hosono, K.; Beppu, T.; Ueda, K. Enzymological characterization of EpoA, a laccase-like phenol oxidase produced by Streptomyces griseus (2003), J. Biochem., 133, 671-677.
[Kulys 2005] Kulys, J.; Vidziunaite, R. Kinetics of laccase-catalysed TEMPO oxidation (2005), J. Mol. Catal. B, 37, 79-83.
[Hilden 2007] Hilden, K.; Hakala, T.K.; Maijala, P.; Lundell, T.K.; Hatakka, A. Novel thermotolerant laccases produced by the white-rot fungus Physisporinus rivulosus (2007), Appl. Microbiol. Biotechnol., 77, 301-309.
[Hahn 2009] Hahn, V.; Mikolasch, A.; Wende, K.; Bartrow, H.; Lindequist, U.; Schauer, F. Synthesis of model morpholine derivatives with biological activities by laccase-catalyzed reactions (2009), Biotechnol. Appl. Biochem., 54, 187-195.
[Zou 2012] Zou, Y.J.; Wang, H.X.; Ng, T.B.; Huang, C.Y.; Zhang, J.X. Purification and characterization of a novel laccase from the edible mushroom Hericium coralloides (2012), J. Microbiol., 50, 72-78.
[Xu 2016] Xu, Y.; Lu, Y.; Zhang, R.; Wang, H.; Liu, Q. Characterization of a novel laccase purified from the fungus Hohenbuehelia serotina and its decolourisation of dyes (2016), Acta Biochim. Pol., 63, 273-279 .
[Forootanfar 2016] Forootanfar, H.; Faramarzi, M.A. Insights into laccase producing organisms, fermentation states, purification strategies, and biotechnological applications (2016), Biotechnol. Prog., 31, 1443-1463 .
[Ademakinwa 2016] Ademakinwa, A.; Agboola, F. Biochemical characterization and kinetic studies on a purified yellow laccase from newly isolated Aureobasidium pullulans NAC8 obtained from soil containing decayed plant matter (2016), J. Genet. Eng. Biotechnol., 14, 143-151 .
[Afreen 2017] Afreen, S.; Shamsi, T.N.; Baig, M.A.; Ahmad, N.; Fatima, S.; Qureshi, M.I.; Hassan, M.I.; Fatma, T. A novel multicopper oxidase (laccase) from cyanobacteria Purification, characterization with potential in the decolorization of anthraquinonic dye (2017), PLoS ONE, 12, e0175144 .
[Ma 2015] Ma, J.; Xu, Z.S.; Wang, F.; Xiong, A.S. Isolation, Purification and characterization of two laccases from carrot (Daucus carota L.) and their response to abiotic and metal ions stresses (2015), Protein J., 34, 444-452 .
[Guan 2018] Guan, Z.B.; Luo, Q.; Wang, H.R.; Chen, Y.; Liao, X.R. Bacterial laccases promising biological green tools for industrial applications (2018), Cell. Mol. Life Sci., 75, 3569-3592 .
[Mtibaa 2018] Mtibaa, R.; Barriuso, J.; de Eugenio, L.; Aranda, E.; Belbahri, L.; Nasri, M.; Martinez, M.J.; Mechichi, T. Purification and characterization of a fungal laccase from the ascomycete Thielavia sp. and its role in the decolorization of a recalcitrant dye (2018), Int. J. Biol. Macromol., 120, 1744-1751 .